MNXR159084: Transport of Kynurenic Acid

Reaction: kynurenate (MNXM1113) [side 1] + 2-oxoglutarate (MNXM1368744) [side 2] = kynurenate (MNXM1113) [side 2] + 2-oxoglutarate (MNXM1368744) [side 1]
Mass and charge balanced. Transport between compartments.
Compounds:
- kynurenate (MNXM1113; chebi:58454), C10H6NO3, charge -1, SMILES O=C([O-])C1=NC2=C(C=CC=C2)C(O)=C1
- 2-oxoglutarate (MNXM1368744; chebi:16810), C5H4O5, charge -2, SMILES O=C([O-])CCC(=O)C(=O)[O-]

The same reaction in each source database:
- BiGG KYNATEtr (Transport of Kynurenic Acid): 2-Oxoglutarate [extracellular] + 4-Hydroxy-2-quinolinecarboxylic acid [cytosol] = 2-Oxoglutarate [cytosol] + 4-Hydroxy-2-quinolinecarboxylic acid [extracellular]
- VMH KYNATEtr: 2-Oxoglutarate [cytosol] + kynurenate [extracellular] => 2-Oxoglutarate [extracellular] + kynurenate [cytosol]
